Reaction: 3-[6-(Carboxymethylene)cyclohexa-2,4-dien-1-ylidene]-2-oxopropanate <=> 1,2-Dihydrophthalic acid
KEGG reaction R07690

## Equation
3-[6-(Carboxymethylene)cyclohexa-2,4-dien-1-ylidene]-2-oxopropanate <=> 1,2-Dihydrophthalic acid

## Compounds
3-[6-(Carboxymethylene)cyclohexa-2,4-dien-1-ylidene]-2-oxopropanate (C16214, C11H8O5)
1,2-Dihydrophthalic acid (C16215, C8H8O4)

## Pathways
Polycyclic aromatic hydrocarbon degradation (map00624)
Microbial metabolism in diverse environments (map01120)

## Comment
unclear reaction
